Glycolysis in Cricetulus griseus (Chinese hamster) (Cricetulus barabensis griseus)

Class: Carbohydrate degradation

Sub-pathway: D-glyceraldehyde 3-phosphate and glycerone phosphate from D-glucose
Step 2 of 4: Glucose-6-phosphate isomerase, gene GPI, UniProt P50309, EC 5.3.1.9, 5.1.3.-
  alpha-D-glucose 6-phosphate <=> beta-D-fructose 6-phosphate [RHEA:11816]
  alpha-D-glucose 6-phosphate <=> beta-D-glucose 6-phosphate [RHEA:16249]
  alpha-D-fructose 6-phosphate <=> beta-D-fructose 6-phosphate [RHEA:85579]
  alpha-D-mannose 6-phosphate <=> beta-D-mannose 6-phosphate [RHEA:85583]
  D-glucose 6-phosphate <=> D-mannose 6-phosphate [RHEA:85575]
  Location: Cytoplasm. Secreted
  Function: Isomerase that catalyzes the conversion of alpha-D-glucose-6-phosphate to beta-D-fructose-6-phosphate, the second step in glycolysis, and the reverse reaction in gluconeogenesis, within the cytoplasm (By similarity). Also shows C2-epimerase activity, interconverting D-glucose-6-phosphate (G6P) and D-mannose-6-phosphate (M6P) (By similarity). Also displays anomerase activity, interconverting alpha and beta-anomeric forms of G6P, D-fructose-6-phosphate and M6P (By similarity). In addition to its metabolic role, this enzyme functions extracellularly as a cytokine: acts as autocrine motility factor (AMF), a secreted angiogenic factor that enhances endothelial cell motility. Functions as neuroleukin, a neurotrophic factor supporting the survival of spinal and sensory neurons. Released by lectin-stimulated T-cells to induce immunoglobulin secretion (By similarity).
  Evidence for the pathway: by similarity

Sub-pathway: pyruvate from D-glyceraldehyde 3-phosphate
Step 1 of 5: Glyceraldehyde-3-phosphate dehydrogenase, gene GAPDH, UniProt P17244, EC 1.2.1.12, 2.6.99.-
  D-glyceraldehyde 3-phosphate + phosphate + NAD(+) <=> (2R)-3-phospho-glyceroyl phosphate + NADH + H(+) [RHEA:10300]
  S-nitroso-L-cysteinyl-[GAPDH] + L-cysteinyl-[protein] => L-cysteinyl-[GAPDH] + S-nitroso-L-cysteinyl-[protein] [RHEA:66684]
  D-erythrose 4-phosphate + phosphate + NAD(+) = (2R,3R)-1,4-bisphosphoerythronate + NADH + H(+) [RHEA:86563]
  Regulation: Glyceraldehyde-3-phosphate dehydrogenase activity is inhibited by fumarate, via the formation of S-(2-succinyl)cysteine residues.
  Location: Cytoplasm, cytosol. Cytoplasm, cytoskeleton. Nucleus
  Function: Catalyzes the conversion of D-glyceraldehyde 3-phosphate (G3P) into 3-phospho-D-glyceroyl phosphate in glycolysis and the reverse reaction in gluconeogenesis (By similarity). Also catalyzes the side reaction which converts D-erythrose 4-phosphate to 1,4-bisphosphoerythronate with 3500-fold lower catalytic efficiency than it displays with G3P (By similarity). 1,4-bisphosphoerythronate is subsequently converted to 4-phosphoerythronate which can be dephosphorylated by PGP, preventing the accumulation of high 4-phosphoerythronate levels which would otherwise inhibit the pentose phosphate pathway (By similarity). Shows nitrosylase activity, thereby playing a role in nuclear functions (By similarity). Modulates the organization and assembly of the cytoskeleton. Facilitates the CHP1-dependent microtubule and membrane associations through its ability to stimulate the binding of CHP1 to microtubules (By similarity). Component of the GAIT (gamma interferon-activated inhibitor of translation) complex which mediates interferon-gamma-induced transcript-selective translation inhibition in inflammation processes. Upon interferon-gamma treatment assembles into the GAIT complex which binds to stem loop-containing GAIT elements in the 3'-UTR of diverse inflammatory mRNAs (such as ceruplasmin) and suppresses their translation. Also plays a role in innate immunity by promoting TNF-induced NF-kappa-B activation and type I interferon production, via interaction with TRAF2 and TRAF3, respectively (By similarity). Participates in nuclear events including transcription, RNA transport, DNA replication and apoptosis. Nuclear functions are probably due to the nitrosylase activity that mediates cysteine S-nitrosylation of nuclear target proteins such as SIRT1, HDAC2 and PRKDC (By similarity).
Step 2 of 5: Phosphoglycerate kinase 1, gene PGK1, UniProt P50310, EC 2.7.11.1, 2.7.2.3
  (2R)-3-phosphoglycerate + ATP <=> (2R)-3-phospho-glyceroyl phosphate + ADP [RHEA:14801]
  L-seryl-[protein] + ATP = O-phospho-L-seryl-[protein] + ADP + H(+) [RHEA:17989]
  Cofactors: Mg(2+)
  Location: Cytoplasm, cytosol. Mitochondrion matrix
  Function: Catalyzes one of the two ATP producing reactions in the glycolytic pathway via the reversible conversion of 1,3-diphosphoglycerate to 3-phosphoglycerate. Both L- and D- forms of purine and pyrimidine nucleotides can be used as substrates, but the activity is much lower on pyrimidines. In addition to its role as a glycolytic enzyme, it seems that PGK-1 acts as a polymerase alpha cofactor protein (primer recognition protein). Acts as a protein kinase when localized to the mitochondrion where it phosphorylates pyruvate dehydrogenase kinase PDK1 to inhibit pyruvate dehydrogenase complex activity and suppress the formation of acetyl-coenzyme A from pyruvate, and consequently inhibit oxidative phosphorylation and promote glycolysis. May play a role in sperm motility.
  Evidence for the pathway: by similarity
